# EGR4 (early growth response 4)

Organism: Homo sapiens
Source: CollecTRI2
Regulator class: DNA-binding transcription factor
Content: signed links from curated resources and from text mining of abstracts (ExTRI2); counts in brackets are statements of an increase or a decrease

Activated targets (10):
- CHAT (choline O-acetyltransferase): ExTRI2; PMID 9387876
- DLX5 (distal-less homeobox 5): ExTRI2, Pavlidis2021 (3 up, 0 down); PMID 25411851
- IL2 (interleukin 2): ExTRI2, TFactS, CytReg (2 up, 0 down); PMID 12560487, 9396630
- PHOX2B (paired like homeobox 2B): ExTRI2; PMID 37216536
- PTHLH (parathyroid hormone like hormone): ExTRI2, Pavlidis2021 (3 up, 0 down); PMID 25411851
- RAB15 (RAB15, member RAS oncogene family): ExTRI2, Pavlidis2021 (3 up, 0 down); PMID 25411851
- SAMD5 (sterile alpha motif domain containing 5): ExTRI2, Pavlidis2021 (3 up, 0 down); PMID 25411851
- SLC12A5 (solute carrier family 12 member 5): ExTRI2 (6 up, 0 down); PMID 17192429, 21837281, 21228173
- SYNPO (synaptopodin): ExTRI2, Pavlidis2021 (3 up, 0 down); PMID 25411851
- TNF (tumor necrosis factor): TFactS, GOA, CytReg (3 up, 0 down); PMID 12560487

Repressed targets (6):
- ATP2B4 (ATPase plasma membrane Ca2+ transporting 4): ExTRI2; PMID 27528628
- BAX (BCL2 associated X, apoptosis regulator): ExTRI2; PMID 25911293
- FOS (Fos proto-oncogene, AP-1 transcription factor subunit): ExTRI2, GEREDB, NTNU Curated (0 up, 2 down); PMID 9396630
- POU4F1 (POU class 4 homeobox 1): ExTRI2; PMID 37216536
- STIM1 (stromal interaction molecule 1): ExTRI2 (1 up, 1 down); PMID 27528628
- UTF1 (undifferentiated embryonic cell transcription factor 1): ExTRI2; PMID 34622232

Targets with no sign in the literature, given a positive sign by the database's default rules (4):
- SLC27A1 (solute carrier family 27 member 1): ExTRI2; PMID 27110435
- ACAA1 (acetyl-CoA acyltransferase 1): ExTRI2; PMID 27110435
- SERPINE2 (serpin family E member 2): ExTRI2, NTNU Curated; PMID 8268720, 9025067
- AQP7 (aquaporin 7): ExTRI2; PMID 27110435
